Automatic matches of the figure's words to Homo sapiens gene names (unchecked): SPHK1, NLRP3, STAT3, SPHK2

Caption: The two Sphks play different roles. Sphk1, which exists in the cytoplasm, is activated and produces S1P, which can directly act on macrophages, cause the production of interleukin 1-β, the release of NLRP3 inflammasome and the activation of pro-inflammatory signaling pathway (NF-κB pathway), aggravating inflammatory response. At the same time, under the action of SPHK1 in the cytoplasm, S1P increases the level of S1P in the blood circulation, oxidative stress leads to increased permeability, causes vascular endothelial leakage, and is characterized by pro-inflammatory effect. While Sphk2, which exists in the nucleus, is activated and produces S1P, which directly acts on intestinal epithelial cells, inhibits the activation of pro-inflammatory signaling pathway (NF-κB pathway), and reduces inflammatory response. SPHK2 can reduce the level of S1P in the blood circulation, act on CD11b macrophages, inhibit the STING signaling pathway to reduce acute lung injury. In addition, up-regulation of Sphk2 can increase the level of S1P in the nucleus, leading to M1 differentiation of macrophages and the increase of NLRP3 inflammasome. Therefore, SPHK2 has both pro-inflammatory and anti-inflammatory effects
Paper: How do sphingosine-1-phosphate affect immune cells to resolve inflammation?. Gehui Sun, et al. Front Immunol. 2024;15(NA). PMC10932966, F1
Pathway figure: Two Sphks play different roles
